H3C1: pathway-derived functional interactions
Reactome functional interaction network. Organism: Homo sapiens.

H3C1 acts on [activation, same complex, shared input] PRMT6.
H3C1 acts on [activation] CCNH, CDK7, ERCC2, ERCC3, GTF2H1, GTF2H2, GTF2H3, GTF2H4, GTF2H5, MNAT1, RAG1, RAG2.
H3C1 acts on [catalysis, shared input] SUMO2, UBE2I.
H3C1 acts on and is acted on by [activation, catalysis, same complex, same reaction, shared input] POLR2E, POLR2F, POLR2H, POLR2K, POLR2L.
H3C1 acts on and is acted on by [activation, catalysis, same complex, shared input] HDAC1, SIN3A.
H3C1 acts on and is acted on by [activation, catalysis] POLR1A, POLR1B, POLR1C, POLR1D, POLR1E, POLR1F, POLR1G, POLR1H, TAF1A, TAF1B, TAF1C, TAF1D, TBP.
H3C1 acts on and is acted on by [catalysis, same complex, same reaction, shared input] H3-3A, H3C15, H4C1.
H3C1 acts on and is inhibited (-) by [activation, inhibition, same complex, same reaction, shared input] EGR2.
H3C1 acts on and is inhibited (-) by [activation, inhibition] HOXB3.
H3C1 inhibits (-) [inhibition, same complex, same reaction, shared input] KMT2A.
H3C1 inhibits (-) [inhibition, same complex, shared input] GATA1, KMT2B, PRMT1, SETD1A, ZFPM1.
H3C1 inhibits (-) and is acted on by [activation, catalysis, inhibition] KDM6B.
H3C1 inhibits (-) and is acted on by [catalysis, inhibition, same complex, same reaction, shared input] ASH2L, DPY30, EP300, KMT2C, KMT2D, RBBP5, WDR5.
H3C1 inhibits (-) and is acted on by [catalysis, inhibition, same complex, shared input] KAT2B.
H3C1 is acted on by [activation, catalysis, same complex, shared input] SIRT1.
H3C1 is acted on by [activation, same complex] AJUBA.
H3C1 is acted on by [activation] HOXA1, RB1.
H3C1 is acted on by [catalysis, expression control, same complex, shared input] HDAC2.
H3C1 is acted on by [catalysis, expression control] SMARCA4, SMARCB1.
H3C1 is acted on by [catalysis, same complex, same reaction, shared input] KDM6A, NCOA6, PAGR1, PAXIP1.
H3C1 is acted on by [catalysis, same complex, shared input] ATF7IP, CHD3, CHD4, DNMT1, DNMT3A, DNMT3B, DNMT3L, EED, EZH2, MBD3, MORC2, MPHOSPH8, MTA1, MTA2, MTA3, PPHLN1, RBBP4, RBBP7, RRP8, SETDB1, SUV39H1, SUZ12, TASOR.
H3C1 is acted on by [catalysis] ACTB, ACTL6A, ARID1A, ARID1B, ARID4B, BAZ1B, BAZ2A, BCL7A, BCL7B, BCL7C, C19ORF84, DDX21, DEK, DPF1, DPF2, DPF3, EHMT1, EHMT2, ERCC6, ING4, ING5, JADE1, JMJD1C, KAT2A, KAT7, KDM5A, KDM5B, MAPK11, MAPK14, MAPKAPK3, MEAF6, MYBBP1A, MYO1C, PIWIL4, PRDM9, SAP130, SAP18, SAP30, SAP30BP, SAP30L, SF3B1, SMARCA2, SMARCA5, SMARCC1, SMARCC2, SMARCD1, SMARCD2, SMARCD3, SMARCE1, SPOCD1, SS18, SS18L1, SUDS3, TTF1.
H3C1 is acted on by [expression control, same complex, shared input] FOXA1, SIRT6, TRIM28.
H3C1 is acted on by [expression control, same complex] CTCF.
H3C1 is acted on by [expression control, same reaction] JUND.
H3C1 is acted on by [expression control] FOSL2, FOXA2, GTF2B, HNF4A, NR3C1, STAT3, TAF1, TAF7.
H3C1 is functionally linked, without direction, to [activation, inhibition] CDK5, UBTF.
H3C1 is functionally linked, without direction, to [same complex, same reaction, shared input] CBFB, ESR1, H2AC6, HOXB1, MBD2, MEIS1, NCOA3, ORC1, PBX1, PKNOX1, POLR2A, POLR2B, POLR2C, POLR2D, POLR2G, POLR2I, POLR2J, RUNX1, RXRA.
H3C1 is functionally linked, without direction, to [same complex, same reaction] RARA, RARG.
H3C1 is functionally linked, without direction, to [same complex, shared input] AEBP2, AGO1, AGO2, APCS, AR, ATF2, BMI1, BRWD1, CBX2, CBX3, CBX4, CBX5, CBX6, CBX8, CCNC, CDK8, CREBBP, DPPA3, FOS, GATA3, GPS2, HDAC3, JARID2, JUN, KDM1A, KDM4B, KDM4C, MAFB, MED1, MED10, MED12, MED13, MED14, MED16, MED17, MED20, MED23, MED24, MED27, MED30, MED31, MED4, MED6, MED7, MTF2, MTREX, NCOA1, NCOA2, NCOA4, NCOR1, NCOR2, NR5A2, PAX6, PHC1, PHC2, PHC3, PHF1, PHF19, PKN1, POU2F1, PPARG, PPARGC1A, PPARGC1B, RBM7, RING1, RNF2, SCMH1, TBL1X, TBL1XR1, UHRF1, ZCCHC8, ZNF217, ZNF93.
H3C1 is functionally linked, without direction, to [same complex] PCGF2, RARB, YY1.
H3C1 is functionally linked, without direction, to [same reaction] CNOT6, CNOT9, FOSB, PIAS2, RAD21, SMC1A, SMC3, STAG1, STAG2, ZNF335.
H3C1 is functionally linked, without direction, to [shared input] FABP4.